RHEA:27618: trans,polycis-polyprenyl diphosphate synthase [(2Z,6E)-farnesyl diphosphate specific]

Enzyme classification: EC 2.5.1.88, trans,polycis-polyprenyl diphosphate synthase [(2Z,6E)-farnesyl diphosphate specific]
Equation: (2Z,6E)-farnesyl diphosphate + 11 isopentenyl diphosphate = di-trans,undeca-cis-tetradecaprenyl diphosphate + 11 diphosphate
Left side:
- (2Z,6E)-farnesyl diphosphate [2-cis,6-trans-farnesyl diphosphate(3−)]: CHEBI:162247; formula C15H25O7P2, charge -3; SMILES CC(C)=CCC/C(C)=C/CC/C(C)=C\COP(=O)([O-])OP(=O)([O-])[O-]
- 11 x isopentenyl diphosphate [isopentenyl diphosphate(3−)]: CHEBI:128769; formula C5H9O7P2, charge -3; SMILES C=C(C)CCOP(=O)([O-])OP(=O)([O-])[O-]
Right side:
- di-trans,undeca-cis-tetradecaprenyl diphosphate [ditrans,polycis-tetradecaprenyl diphosphate(3−)]: CHEBI:60387; formula C70H113O7P2, charge -3; SMILES CC(C)=CCC/C(C)=C/CC/C(C)=C/CC/C(C)=C\CC/C(C)=C\CC/C(C)=C\CC/C(C)=C\CC/C(C)=C\CC/C(C)=C\CC/C(C)=C\CC/C(C)=C\CC/C(C)=C\CC/C(C)=C\CC/C(C)=C\COP(=O)([O-])OP(=O)([O-])[O-]
- 11 x diphosphate [diphosphate(3−)]: CHEBI:33019; formula HO7P2, charge -3; SMILES O=P([O-])([O-])OP(=O)([O-])O
Reaction SMILES (left to right): CC(C)=CCC/C(C)=C/CC/C(C)=C\COP(=O)([O-])OP(=O)([O-])[O-].C=C(C)CCOP(=O)([O-])OP(=O)([O-])[O-].C=C(C)CCOP(=O)([O-])OP(=O)([O-])[O-].C=C(C)CCOP(=O)([O-])OP(=O)([O-])[O-].C=C(C)CCOP(=O)([O-])OP(=O)([O-])[O-].C=C(C)CCOP(=O)([O-])OP(=O)([O-])[O-].C=C(C)CCOP(=O)([O-])OP(=O)([O-])[O-].C=C(C)CCOP(=O)([O-])OP(=O)([O-])[O-].C=C(C)CCOP(=O)([O-])OP(=O)([O-])[O-].C=C(C)CCOP(=O)([O-])OP(=O)([O-])[O-].C=C(C)CCOP(=O)([O-])OP(=O)([O-])[O-].C=C(C)CCOP(=O)([O-])OP(=O)([O-])[O-]>>CC(C)=CCC/C(C)=C/CC/C(C)=C/CC/C(C)=C\CC/C(C)=C\CC/C(C)=C\CC/C(C)=C\CC/C(C)=C\CC/C(C)=C\CC/C(C)=C\CC/C(C)=C\CC/C(C)=C\CC/C(C)=C\CC/C(C)=C\COP(=O)([O-])OP(=O)([O-])[O-].O=P([O-])([O-])OP(=O)([O-])O.O=P([O-])([O-])OP(=O)([O-])O.O=P([O-])([O-])OP(=O)([O-])O.O=P([O-])([O-])OP(=O)([O-])O.O=P([O-])([O-])OP(=O)([O-])O.O=P([O-])([O-])OP(=O)([O-])O.O=P([O-])([O-])OP(=O)([O-])O.O=P([O-])([O-])OP(=O)([O-])O.O=P([O-])([O-])OP(=O)([O-])O.O=P([O-])([O-])OP(=O)([O-])O.O=P([O-])([O-])OP(=O)([O-])O
Status: approved, chemically balanced.

Enzymes curated in Swiss-Prot (1 proteins, 1 organisms):
- Thermobifida fusca (strain YX): Tfu_0853, Trans,polycis-polyprenyl diphosphate synthase ((2Z,6E)-farnesyl diphosphate specific) (Q47RM6; experimental; PMID:19447338)

Literature: PMID:19447338
